Organism: Streptococcus pneumoniae (strain ATCC 700669 / Spain 23F-1)

Sub-pathway: L-valine from pyruvate
Step 2 of 4: Ketol-acid reductoisomerase (NADP(+)), gene ilvC (SPN23F04190), UniProt B8ZLL0, EC 1.1.1.86
  (2R)-2,3-dihydroxy-3-methylbutanoate + NADP(+) = (2S)-2-acetolactate + NADPH + H(+) [RHEA:22068]
  (2R,3R)-2,3-dihydroxy-3-methylpentanoate + NADP(+) = (S)-2-ethyl-2-hydroxy-3-oxobutanoate + NADPH + H(+) [RHEA:13493]
  Cofactors: Mg(2+)
  Evidence for the pathway: by sequence model
Step 3 of 4: Dihydroxy-acid dehydratase, gene ilvD (SPN23F21580), UniProt B8ZPQ2, EC 4.2.1.9
  (2R)-2,3-dihydroxy-3-methylbutanoate => 3-methyl-2-oxobutanoate + H2O [RHEA:24809]
  (2R,3R)-2,3-dihydroxy-3-methylpentanoate => (S)-3-methyl-2-oxopentanoate + H2O [RHEA:27694]
  Cofactors: [2Fe-2S] cluster, Mg(2+)
  Evidence for the pathway: by sequence model

Pathway: L-valine biosynthesis (amino-acid biosynthesis) in Streptococcus pneumoniae (strain ATCC 700669 / Spain 23F-1).
